Organism: Thermosynechococcus vestitus (strain NIES-2133 / IAM M-273 / BP-1)

Sub-pathway: acetyl-CoA from acetate
Step 1 of 2: Acetate kinase, gene ackA (tlr2340), UniProt Q8DGH7, EC 2.7.2.1
  acetate + ATP = acetyl phosphate + ADP [RHEA:11352]
  Cofactors: Mg(2+), Mn(2+)
  Location: Cytoplasm
  Evidence for the pathway: by sequence model

Pathway: acetyl-CoA biosynthesis (metabolic intermediate biosynthesis) in Thermosynechococcus vestitus (strain NIES-2133 / IAM M-273 / BP-1).
